demethylmenaquinol-9 biosynthesis (MetaCyc pathway; reactions matched in BKMS-react)

1. all-trans-nonaprenyl diphosphate + 1,4-dihydroxy-2-naphthoate + H+ = demethylmenaquinol-9 + diphosphate + CO2
   enzyme: 1,4-dihydroxy-2-naphthoate polyprenyltransferase (EC 2.5.1.74) [Escherichia coli K-12 menA; Bacillus subtilis subsp. subtilis str. 168 menA]
   note: natural substrates
   ids: MetaCyc RXN-9204; BRENDA BS422756
Gene names in square brackets are Swiss-Prot proteins with that EC number.